Bacillus subtilis 168: enzymatic reactions outside pathways, EC 1.3

Source: BsubCyc

Reactions:
- (S)-2,3,4,5-tetrahydrodipicolinate + NAD(P)+ <=> (S)-2,3-dihydrodipicolinate + NAD(P)H + H+ (EC 1.3.1.26; DIHYDROPICRED-RXN)
   enzyme: dihydrodipicolinate reductase, encoded by dapB (BSU22490)
- a (2E,4Z)-2,4-dienoyl-CoA + NADPH <=> a (3E)-3-enoyl-CoA + NADP+ + H+ (EC 1.3.1.34; RXN-7835)
   enzyme: 2,4-dienoyl-CoA reductase, encoded by fadH (BSU14060)
- 2 bilirubin + oxygen => 2 biliverdin-IX-α + 2 H2O (EC 1.3.3.5; BILIRUBIN-OXIDASE-RXN)
   enzyme: spore copper-dependent laccase, encoded by cotA (BSU06300)
- a (2E)-2-enoyl-CoA + NADP+ <=> a (2E,4E)-2,4-dienoyl-CoA + NADPH + H+ (EC 1.3.1.34; RXN-7911)
   enzyme: 2,4-dienoyl-CoA reductase, encoded by fadH (BSU14060)
- trans-Δ2-decenoyl-CoA + NADP+ <=> H+ + trans-Δ2, cis-Δ4-decadienoyl-CoA + NADPH (EC 1.3.1.34; DIENOYLCOAREDUCT-RXN)
   enzyme: 2,4-dienoyl-CoA reductase, encoded by fadH (BSU14060)
- succinate + an oxidized electron carrier <=> fumarate + a reduced two electron carrier (EC 1.3.99.1; SUCC-FUM-OXRED-RXN)
   enzyme: succinate dehydrogenase, encoded by sdhB (BSU28430) + sdhA (BSU28440)
- (S)-2,3-dihydrodipicolinate + NAD+ <=> dipicolinate + NADH + H+ (EC 1.3.1; RXN-5041)
   enzyme: dipicolinate synthase, encoded by spoVFB (BSU16740) + spoVFA (BSU16730)
- an acyl-[acyl-carrier protein] + NAD+ <=> a trans-2-enoyl-[acyl-carrier protein] + NADH + H+ (EC 1.3.1.9; 1.3.1.9-RXN)
   enzyme: enoyl-acyl carrier protein reductase, encoded by fabI (BSU11720)
   enzyme: enoyl-[acyl-carrier-protein] reductase (NADH), encoded by fabL (BSU08650)
